Regulated operon: ywzA
Species: Bacillus subtilis 168
Database: DBTBS 4.1

Genes
Genes Synonyms Direction Genome position Function COG ID
ywzA
+ 3918777..3919022 COG2261S

Operon evidence: Genome analysis; upstream and downstream genes are on the opposite strand
Reference: Presecan E, et al. (1997)

Promoters

No Data

Terminator

Terminator sequence Absolute position Position from stop codon Free energy [kcal/mol] Downstream of
AGCAGCACCCGAAGCGTCAGCGCTTTGGGTGTTTGTTTTGCCATAA
     >>>>>>>>>>>    <<<<<<<<<<<
3919032..3919057
10..35
-19.0
ywzA
